13-hydroxy-(4Z,7Z,10Z,14E,16Z,19Z)-docosahexaenoate (cpd41718) in ModelSEED biochemistry

formula C22H31O3, charge -1; SMILES CC/C=C\C/C=C\C=C\C(O)C/C=C\C/C=C\C/C=C\CCC(=O)[O-]; InChIKey SEVOKGDVLLIUMT-SKSHMZPZSA-M

Synonyms: (+/-)13-HDHA; (+/-)13-HDoHE; (4Z,7Z,10Z,14E,16Z,19Z)-13-hydroxydocosa-4,7,10,14,16,19-hexaenoate; (4Z,7Z,10Z,14E,16Z,19Z)-13-hydroxydocosahexaenoate; 13-HDHA; 13-HDHA(1-); 13-HDoHE; 13-HDoHE(1-)

MetaCyc 13-HDoHE; ChEBI 90815

Formed in:
- O2 + 2 H+ + Docosahexaenoic acid + Donor-H2 <=> H2O + Sulfur-Acceptors + 13-hydroxy-(4Z,7Z,10Z,14E,16Z,19Z)-docosahexaenoate (rxn52696)
- O2 + H+ + Docosahexaenoic acid + Donor-H2 <=> H2O + Acceptor + 13-hydroxy-(4Z,7Z,10Z,14E,16Z,19Z)-docosahexaenoate (rxn60045)